Organism: Streptococcus thermophilus (strain ATCC BAA-250 / LMG 18311)

Sub-pathway: D-ribose 5-phosphate from D-ribulose 5-phosphate (non-oxidative stage)
Step 1 of 1: Ribose-5-phosphate isomerase A, gene rpiA (stu1121), UniProt Q5M481, EC 5.3.1.6
  aldehydo-D-ribose 5-phosphate = D-ribulose 5-phosphate [RHEA:14657]
  Evidence for the pathway: by sequence model

Pathway: pentose phosphate pathway (carbohydrate degradation) in Streptococcus thermophilus (strain ATCC BAA-250 / LMG 18311).
